Tetrahydrobiopterin biosynthesis, GTP to BH4
KEGG network element N00702, Homo sapiens
Type: Reference

## Definition
GTP -- GCH1 >> PTS >> SPR -> BH4

## Steps
1) GTP is converted or moved to BH4 (Tetrahydrobiopterin) by GCH1, then PTS, then SPR.

## Metabolites
GTP (C00044)
Tetrahydrobiopterin (C00272)

## Genes
GCH1; GTP cyclohydrolase 1 (GeneID 2643)
PTS; 6-pyruvoyltetrahydropterin synthase (GeneID 5805)
SPR; sepiapterin reductase (GeneID 6697)

## Network maps
Phenylalanine and tyrosine metabolism (nt06016)
Dopamine and serotonin metabolism (nt06028)

## Pathways
Folate biosynthesis (hsa00790)

## References
Thony B et al. Tetrahydrobiopterin biosynthesis, regeneration and functions. Biochem J 347 Pt 1:1-16 (2000) doi:10.1042/bj3470001
Sumi-Ichinose C et al. [Perspectives on tetrahydrobiopterin research]. Nihon Yakurigaku Zasshi 118:371-7 (2001) doi:10.1254/fpj.118.371
